# Galactitol and Galactonate Degradation (SMP0000840, PW000820)

Organism: Escherichia coli
Category: Metabolite Pathway / Metabolic

## Reactions
1. Transport: Galactonic acid [Periplasmic Space] + Hydrogen Ion [Periplasmic Space] => Hydrogen Ion [Cytosol] + Galactonic acid [Cytosol]; transporter: D-galactonate transporter (dgoT)
2. Galactonic acid => Water + 2-dehydro-3-deoxy-D-galactonate; enzyme: D-galactonate dehydratase (dgoD); EC 4.2.1.6
3. 2-dehydro-3-deoxy-D-galactonate + Adenosine triphosphate => Adenosine diphosphate + Hydrogen Ion + 2-dehydro-3-deoxy-D-galactonate 6-phosphate; enzyme: 2-dehydro-3-deoxygalactonokinase (dgoK); EC 2.7.1.58
4. 2-dehydro-3-deoxy-D-galactonate 6-phosphate => D-Glyceraldehyde 3-phosphate + Pyruvic acid; enzyme: 2-dehydro-3-deoxy-6-phosphogalactonate aldolase (dgoA); EC 4.1.2.21
5. Galactitol [Periplasmic Space] + HPr - phosphorylated [Cytosol] => Galactose 1-phosphate [Cytosol] + HPr [Cytosol]; enzyme: galactitol / sorbitol PTS permease (gatC, gatA, gatB) in Inner Membrane
6. NAD + Galactose 1-phosphate => NADH + Hydrogen Ion + D-tagatofuranose 6-phosphate; enzyme: Galactitol-1-phosphate 5-dehydrogenase (gatD); EC 1.1.1.251
7. D-tagatofuranose 6-phosphate + Adenosine triphosphate => Adenosine diphosphate + Hydrogen Ion + D-Tagatofuranose 1,6-bisphosphate; enzyme: 6-phosphofructokinase II (pfkB); EC 2.7.1.11
8. D-Tagatofuranose 1,6-bisphosphate => Dihydroxyacetone phosphate + D-Glyceraldehyde 3-phosphate; enzyme: tagatose-1,6-bisphosphate aldolase 2 (gatY, gatZ), tagatose-1,6-bisphosphate aldolase 1 (kbaZ, kbaY); EC 4.1.2.40

## Linked pathways
Glycolysis and Pyruvate Dehydrogenase (SMP0000807) via D-Glyceraldehyde 3-phosphate, Pyruvic acid, Dihydroxyacetone phosphate

## Proteins
6-phosphofructokinase isozyme 2 (pfkB, P06999); Galactitol-specific phosphotransferase enzyme IIB component (gatB, P37188); Phosphocarrier protein HPr (ptsH, P0AA04); Galactitol-1-phosphate 5-dehydrogenase (gatD, P0A9S3); Galactitol-specific phosphotransferase enzyme IIA component (gatA, P69828); D-galactonate dehydratase (dgoD, Q6BF17); 2-dehydro-3-deoxy-6-phosphogalactonate aldolase (dgoA, Q6BF16); D-tagatose-1,6-bisphosphate aldolase subunit kbaY (kbaY, P0AB74); D-tagatose-1,6-bisphosphate aldolase subunit gatY (gatY, P0C8J6); Galactitol permease IIC component (gatC, P69831); D-tagatose-1,6-bisphosphate aldolase subunit kbaZ (kbaZ, P0C8K0); D-tagatose-1,6-bisphosphate aldolase subunit gatZ (gatZ, P0C8J8); 2-dehydro-3-deoxygalactonokinase (dgoK, P31459); D-galactonate transporter (dgoT, P0AA76)

## Metabolites
2-dehydro-3-deoxy-D-galactonate; 2-dehydro-3-deoxy-D-galactonate 6-phosphate; Adenosine diphosphate; Adenosine triphosphate; D-Glyceraldehyde 3-phosphate; D-Tagatofuranose 1,6-bisphosphate; D-tagatofuranose 6-phosphate; Dihydroxyacetone phosphate; Galactitol; Galactonic acid; Galactose 1-phosphate; Hydrogen Ion; NAD; NADH; Pyruvic acid; Water

## Description
Escherichia coli can solely use D-galactonate as a carbon and energy source. The initial step, after the transport of galactonic acid into the cell is the dehydration of D-galactonate to 2-dehydro-3-deoxy-D-galactonate by D-galactonate dehydratase. Subsequent phosphorylation by 2-dehydro-3-deoxygalactonate kinase and aldol cleavage by 2-oxo-3-deoxygalactonate 6-phosphate aldolase produces pyruvate and D-glyceraldehyde-3-phosphate, which enter central metabolism. Galactitol can also be utilized by E. coli K-12 as the sole source of carbon and energy. Each enters the cell via a specific phosphotransferase system, so the first intracellular species is D-galactitol-1-phosphate or D-galactitol-6-phosphate, which are identical. This sugar alcohol phosphate becomes the substrate for a dehydrogenase that oxidizes its 2-alcohol group to a keto group. Galactitol-1-phosphate is dehydrogenated to tagatose-6-phosphate which is then acted on by a kinase and an aldose and eventually is converted to glycolysis intermediates.

## References
PMID 149128, PMID 17469854, PMID 18501195, PMID 19465020, PMID 21627967, PMID 23200052, PMID 23823238, PMID 12071968, PMID 10931310, PMID 11976750, PMID 12361717, PMID 16946484, PMID 18762190, PMID 20599671, PMID 21147773, PMID 15848164, PMID 6268614, PMID 6235149, PMID 19054114, PMID 211976, PMID 324806, PMID 7686882